EC 1.13.11.20: cysteine dioxygenase (BRENDA) (part 3 of 5)
Reaction: L-cysteine + O2 = 3-sulfinoalanine

Ki:
- 0.24 mM for D-cysteine; Rattus norvegicus [Yamaguchi 1978]
- 0.75 mM for S-methyl-L-cysteine; Rattus norvegicus [Yamaguchi 1978]
- 1.5 mM for cysteamine; Rattus norvegicus [Yamaguchi 1978]

KM:
- Michaelis-Menten steady-state kinetics of wild-type and mutant enzymes, impact of the Cys-Tyr cofactor on kinetic properties, overview; Homo sapiens [Arjune 2015]
- steady-state Michaelis-Menten kinetics; Rattus norvegicus [Davies 2014]
- steady-state kinetics of recombinant CDO, overview; Mus musculus [Crawford 2011]
- stopped-flow kinetics of wild-type and mutant enzymes; Rattus norvegicus [Tchesnokov 2016]
- 0.002 mM for L-cysteine (20% cross-linked wild-type enzyme, pH 9.1, temperature not specified in the publication); Rattus norvegicus [Davies 2014]
- 0.003 mM for L-cysteine (not cross-linked wild-type enzyme, pH 7.7, temperature not specified in the publication); Rattus norvegicus [Davies 2014]
- 0.005 mM for L-cysteine (60% cross-linked wild-type enzyme, pH 7.7, temperature not specified in the publication); Rattus norvegicus [Davies 2014]
- 0.02 mM for L-cysteine; Histoplasma capsulatum [Kumar 1983]
- 0.0471 mM for O2 (cosubstrate N-terminal Cys of RGS5, pH not specified in the publication, 37°C); Homo sapiens [Puerta 2019]
- 0.0551 mM for O2 (cosubstrate N-terminal Cys of RGS4, pH not specified in the publication, 37°C); Homo sapiens [Puerta 2019]
- 0.0715 mM for N-terminal Cys of RGS5 (pH not specified in the publication, 37°C); Homo sapiens [Puerta 2019]
- 0.123 mM for N-terminal Cys of RGS4 (pH not specified in the publication, 37°C); Homo sapiens [Puerta 2019]
- 0.45 mM for cysteine; Rattus norvegicus [Yamaguchi 1987]
- 0.45 mM for cysteine (in the presence of protein-A); Rattus norvegicus [Yamaguchi 1978]
- 0.45 mM for L-cysteine (for purified protein); Rattus norvegicus [Simmons 2006b]
- 0.67 mM for cysteine (in the absence of protein-A); Rattus norvegicus [Yamaguchi 1978]
- 0.77 mM for L-cysteine (pH 6.1, 37°C, recombinant wild-type enzyme); Homo sapiens [Arjune 2015]
- 1.2 mM for L-cysteine (SCO3035, measurement of cysteine sulfinic acid production is done by high-performance liquid chromatography); Streptomyces coelicolor [Dominy 2006]
- 1.3 mM for L-cysteine; Rattus norvegicus [Sakakibara 1976]
- 1.5 mM for L-cysteine (measurement of cysteine sulfinic acid production is done by high-performance liquid chromatography); Rattus norvegicus [Dominy 2006]
- 1.51 mM for L-cysteine (pH 6, 37°C); Homo sapiens [Steventon 2018]
- 11.4 mM for L-cysteine (pH 8.0, 25°C); Azotobacter vinelandii [Pierce 2015]
- 12 mM for 3-Mercaptopropanoate (wild-type, phosphate buffer pH 8.0, 37°C); Pseudomonas aeruginosa [Fellner 2016]
- 13 mM for 3-Mercaptopropanoate (wild-type, PIPES buffer pH 7.5, 37°C); Pseudomonas aeruginosa [Fellner 2016]
- 13 mM for 3-Mercaptopropanoate (wild-type, phosphate buffer pH 7.5, 37°C); Pseudomonas aeruginosa [Fellner 2016]
- 15 mM for 3-Mercaptopropanoate (wild-type, PIPES buffer pH 7.0, 37°C); Pseudomonas aeruginosa [Fellner 2016]
- 16 mM for 3-Mercaptopropanoate (wild-type, PIPES buffer pH 6.1, 37°C); Pseudomonas aeruginosa [Fellner 2016]
- 16 mM for 3-Mercaptopropanoate (wild-type, PIPES buffer pH 6.5, 37°C); Pseudomonas aeruginosa [Fellner 2016]
- 16.6 mM for beta-mercaptoethanol; Histoplasma capsulatum [Kumar 1983]
- 2.1 mM for L-cysteine (presence of 0.1 mol Fe2+, absence of EDTA. Cysteine sulfinic acid content is determined by ion-paired reverse-phase chromatopraphy using UV detection at 215 nm.); Mus musculus [McCoy 2006]
- 2.5 mM for L-cysteine (pH 7.5, 37°C); Rattus norvegicus [Chai 2005]
- 2.85 mM for L-cysteine (pH 6.5, 30°C, recombinant His-tagged enzyme); Cupriavidus necator [Wenning 2015]
- 22 mM for 3-Mercaptopropanoate (mutant G95C, PIPES buffer pH 6.5, 37°C); Pseudomonas aeruginosa [Fellner 2016]
- 26 mM for cysteamine (pH 8.0, 25°C); Azotobacter vinelandii [Pierce 2015]
- 3 mM for cysteine (YubC, measurement of cysteine sulfinic acid production is done by high-performance liquid chromatography); Bacillus subtilis [Dominy 2006]
- 3.1 mM for L-cysteine (pH 6.1, 37°C, recombinant wild-type enzyme, under iron saturation); Homo sapiens [Arjune 2015]
- 3.1 mM for L-cysteine (under conditions where the second substrate oxygen is saturated); Homo sapiens [Ye 2007]
- 3.4 mM for L-cysteine (presence of 0.1 mol Fe2+, absence of EDTA. Cysteine sulfinic acid content is determined by ion-paired reverse-phase chromatopraphy using UV detection at 215 nm.); Mus musculus [McCoy 2006]
- 3.8 mM for L-cysteine (SCO5772, measurement of cysteine sulfinic acid production is done by high-performance liquid chromatography); Streptomyces coelicolor [Dominy 2006]
- 4.1 mM for L-cysteine (purified recombinant enzyme, in 10 mM MES (pH 6.1) and 20 mMNaCl, at 37°C); Rattus norvegicus [Siakkou 2010]
- 5.7 mM for 3-Mercaptopropionate (pH 6.5, 30°C, recombinant His-tagged enzyme); Cupriavidus necator [Wenning 2015]
- 5.7 mM for L-cysteine (measurement of cysteine sulfinic acid production is done by high-performance liquid chromatography); Bacillus cereus [Dominy 2006]
- 6.7 mM for 3-Mercaptopropanoate (pH 6.5, 30°C); Cupriavidus necator [Wenning 2015]
- 6.7 mM for L-cysteine (pH 6.5, 30°C, recombinant His-tagged enzyme); Cupriavidus necator [Wenning 2015]
- 8 mM for 3-Mercaptopropanoate (pH 7.5, 37°C); Pseudomonas aeruginosa [Tchesnokov 2015]
- 8.21 mM for S-carboxymethyl-L-cysteine (pH 6, 37°C); Homo sapiens [Steventon 2018]

kcat:
- 0.003 s-1 for 3-Mercaptopropanoate (mutant G95C, PIPES buffer pH 6.5, 37°C); Pseudomonas aeruginosa [Fellner 2016]
- 0.01 s-1 for 3-Mercaptopropanoate (pH 6.5, 30°C); Cupriavidus necator [Wenning 2015]
- 0.01 s-1 for L-cysteine (pH 6.5, 30°C, recombinant His-tagged enzyme); Cupriavidus necator [Wenning 2015]
- 0.011 s-1 for 3-Mercaptopropanoate (wild-type, PIPES buffer pH 6.1, 37°C); Pseudomonas aeruginosa [Fellner 2016]
- 0.012 s-1 for L-cysteine (assay standart conditions are: the enzyme is incubated at 37°C in the presence of 62.5 mM Mes buffer (pH 6.1), 0.3 mM ferrous sulfate, 0.0125 mM bathocuproine disulfonate and 1.2 mM cysteine); Rattus norvegicus [Simmons 2006b]
- 0.013 s-1 for 3-Mercaptopropanoate (wild-type, phosphate buffer pH 8.0, 37°C); Pseudomonas aeruginosa [Fellner 2016]
- 0.019 s-1 for 3-Mercaptopropanoate (wild-type, PIPES buffer pH 7.5, 37°C); Pseudomonas aeruginosa [Fellner 2016]
- 0.021 s-1 for 3-Mercaptopropanoate (pH 7.5, 37°C); Pseudomonas aeruginosa [Tchesnokov 2015]
- 0.021 s-1 for 3-Mercaptopropanoate (wild-type, phosphate buffer pH 7.5, 37°C); Pseudomonas aeruginosa [Fellner 2016]
- 0.022 s-1 for 3-Mercaptopropanoate (wild-type, PIPES buffer pH 6.5, 37°C); Pseudomonas aeruginosa [Fellner 2016]
- 0.033 s-1 for 3-Mercaptopropanoate (wild-type, PIPES buffer pH 7.0, 37°C); Pseudomonas aeruginosa [Fellner 2016]
- 0.12 s-1 for L-cysteine (20% cross-linked wild-type enzyme, pH 9.1, temperature not specified in the publication); Rattus norvegicus [Davies 2014]
- 0.25 s-1 for L-cysteine (60% cross-linked wild-type enzyme, pH 7.7, temperature not specified in the publication); Rattus norvegicus [Davies 2014]
- 0.25 s-1 for L-cysteine (pH 6.5, 30°C, recombinant His-tagged enzyme); Cupriavidus necator [Wenning 2015]
- 0.29 s-1 for cysteamine (pH 8.0, 25°C); Azotobacter vinelandii [Pierce 2015]
- 0.3 s-1 for L-cysteine (SCO5772); Streptomyces coelicolor [Dominy 2006]
- 0.33 s-1 for L-cysteine (SCO3035); Streptomyces coelicolor [Dominy 2006]
- 0.33 s-1 for L-cysteine (not cross-linked wild-type enzyme, pH 7.7, temperature not specified in the publication); Rattus norvegicus [Davies 2014]
- 0.39 s-1 for L-cysteine (YubC); Bacillus subtilis [Dominy 2006]
- 0.62 s-1 for L-cysteine; Rattus norvegicus [Dominy 2006]
- 0.82 s-1 for 3-Mercaptopropionate (pH 6.5, 30°C, recombinant His-tagged enzyme); Cupriavidus necator [Wenning 2015]
- 1.2 s-1 for L-cysteine (pH 8.0, 25°C); Azotobacter vinelandii [Pierce 2015]
- 1.7 s-1 for L-cysteine (determind under saturating oxygen conditions); Homo sapiens [Ye 2007]
- 1.8 s-1 for L-cysteine (presence of 0.1 mol Fe2+, absence of EDTA); Mus musculus [McCoy 2006]
- 10.35 s-1 for L-cysteine (pH 6.1, 37°C, recombinnat wild-type enzyme); Homo sapiens [Arjune 2015]
- 16.9 s-1 for N-terminal Cys of RGS5 (pH not specified in the publication, 37°C); Homo sapiens [Puerta 2019]
- 2 s-1 for L-cysteine; Bacillus cereus [Dominy 2006]
- 20.1 s-1 for N-terminal Cys of RGS4 (pH not specified in the publication, 37°C); Homo sapiens [Puerta 2019]
- 3.6 s-1 for L-cysteine (presence of 0.1 mol Fe2+, absence of EDTA); Mus musculus [McCoy 2006]
- 41.2 s-1 for O2 (cosubstrate N-terminal Cys of RGS5, pH not specified in the publication, 37°C); Homo sapiens [Puerta 2019]
- 56.6 s-1 for O2 (cosubstrate N-terminal Cys of RGS4, pH not specified in the publication, 37°C); Homo sapiens [Puerta 2019]

kcat/KM:
- 0.002 mM-1 s-1 for 3-Mercaptopropanoate (pH 6.5, 30°C); Cupriavidus necator [Wenning 2015]
- 0.002 mM-1 s-1 for L-cysteine (pH 6.5, 30°C, recombinant His-tagged enzyme); Cupriavidus necator [Wenning 2015]
- 0.056 mM-1 s-1 for L-cysteine (20% cross-linked wild-type enzyme, pH 9.1, temperature not specified in the publication); Rattus norvegicus [Davies 2014]
- 0.056 mM-1 s-1 for L-cysteine (60% cross-linked wild-type enzyme, pH 7.7, temperature not specified in the publication); Rattus norvegicus [Davies 2014]
- 0.087 mM-1 s-1 for L-cysteine (pH 6.5, 30°C, recombinant His-tagged enzyme); Cupriavidus necator [Wenning 2015]
- 0.095 mM-1 s-1 for L-cysteine (not cross-linked wild-type enzyme, pH 7.7, temperature not specified in the publication); Rattus norvegicus [Davies 2014]
- 0.144 mM-1 s-1 for 3-Mercaptopropionate (pH 6.5, 30°C, recombinant His-tagged enzyme); Cupriavidus necator [Wenning 2015]
- 0.7 mM-1 s-1 for 3-Mercaptopropanoate (wild-type, PIPES buffer pH 6.1, 37°C); Pseudomonas aeruginosa [Fellner 2016]
- 1.1 mM-1 s-1 for 3-Mercaptopropanoate (wild-type, phosphate buffer pH 8.0, 37°C); Pseudomonas aeruginosa [Fellner 2016]
- 1.4 mM-1 s-1 for 3-Mercaptopropanoate (wild-type, PIPES buffer pH 6.5, 37°C); Pseudomonas aeruginosa [Fellner 2016]
- 1.5 mM-1 s-1 for 3-Mercaptopropanoate (wild-type, PIPES buffer pH 7.5, 37°C); Pseudomonas aeruginosa [Fellner 2016]
- 1.6 mM-1 s-1 for 3-Mercaptopropanoate (wild-type, phosphate buffer pH 7.5, 37°C); Pseudomonas aeruginosa [Fellner 2016]
- 11 mM-1 s-1 for cysteamine (pH 8.0, 25°C); Azotobacter vinelandii [Pierce 2015]
- 110 mM-1 s-1 for L-cysteine (pH 8.0, 25°C); Azotobacter vinelandii [Pierce 2015]
- 2.2 mM-1 s-1 for 3-Mercaptopropanoate (wild-type, PIPES buffer pH 7.0, 37°C); Pseudomonas aeruginosa [Fellner 2016]
- 3 mM-1 s-1 for 3-Mercaptopropanoate (pH 7.5, 37°C); Pseudomonas aeruginosa [Tchesnokov 2015]

Specific activity:
- 6.31 atoms of oxygen/1000000 * min * mg protein; Histoplasma capsulatum [Kumar 1983]
- With Lineweaver-Burk plot Vmax is estimated to be 1.870 micromol cysteinesulfinate/min/mg; Rattus norvegicus [Simmons 2006b]
- enzyme activity measured in liver homogenate, supernatant and activated supernatant with and without addition of Fe2+, NAD+ and NH2OH. Comparison of enzyme activity in liver from Wistar vs Sprague-Dawley rats in the soluble and particulate fractions of liver homogenized in sucrose vs Mes buffer. Comparison of enzyme activity in hepatocytes isolated from rats fed diets with either 100 or 300 g casein per kg; Rattus norvegicus [Bagley 1995b]
- 0.000068 µmol/min/mg (in isolated hepatocytes from rats fed the diet containing a low casein level); Rattus norvegicus [Bagley 1994]
- 0.00016 µmol/min/mg (in hepatocytes isolated from rats fed diets containing 100 g casein/kg without sulfur amino acid supplementation); Rattus norvegicus [Bagley 1995a]
- 0.00017 µmol/min/mg (in hepatocytes isolated from rats fed diets containing 100 g casein/kg with 2.4 g L-cystine per kg supplementation); Rattus norvegicus [Bagley 1995a]
- 0.0003 µmol/min/mg (in isolated hepatocytes from rats fed the diet containing a moderate casein level); Rattus norvegicus [Bagley 1994]
- 0.00046 µmol/min/mg (in hepatocytes isolated from rats fed diets containing 100 g casein/kg with 3 g L-methionine per kg supplementation); Rattus norvegicus [Bagley 1995a]
- 0.00047 µmol/min/mg (in isolated hepatocytes from rats fed the diet containing a high casein level); Rattus norvegicus [Bagley 1994]
- 0.0012 µmol/min/mg (in hepatocytes isolated from rats fed diets containing 100 g casein/kg with 8 g L-cystine per kg supplementation); Rattus norvegicus [Bagley 1995a]
- 0.00202 µmol/min/mg (in hepatocytes isolated from rats fed diets containing 100 g casein/kg with 10 g L-methionine per kg supplementation); Rattus norvegicus [Bagley 1995a]
- 0.034 µmol/min/mg (purified recombinant enzyme, in ammonium acetate buffer, pH 4.5, at 37°C); Trichophyton mentagrophytes [Kasperova 2011]
- 0.05 µmol/min/mg (pH 6.5, 30°C); Cupriavidus necator [Wenning 2015]
- 0.7 µmol/min/mg (SCO5772); Streptomyces coelicolor [Dominy 2006]
- 0.8 µmol/min/mg (SCO3035); Streptomyces coelicolor [Dominy 2006]
- 1 µmol/min/mg (YubC); Bacillus subtilis [Dominy 2006]
- 1.357 µmol/min/mg; Rattus norvegicus [Simmons 2006b]
- 1.4 µmol/min/mg; Rattus norvegicus [Dominy 2006]
- 4.4 µmol/min/mg; Bacillus cereus [Dominy 2006]

Function:
- NO as a substrate analogue for O2 is used to prepare a species that mimics the geometric and electronic structures of an early reaction intermediate, analysis by magnetic circular dichroism, electron paramagnetic resonance, and electronic absorption spectroscopies as well as computational methods including density functional theory and semiempirical calculations, quantum mechanics/molecular mechanics calculations, overview. The NO adducts of Cys- and selenocysteine (Sec)-bound Fe(II)CDO exhibit virtually identical electronic properties; Mus musculus [Blaesi 2013]
- covalent post-translational modification between the residues C93 and Y157, in close proximity to the active site, enhances the enzyme's activity. The presence of ferrous iron and oxygen is a prerequisite for C93-Y157 crosslink formation. Both the enzymatic rate of cysteine oxidation and the amount of cross-linking between C93 and Y157 increased significantly upon exposure of CDO to air/oxygen and substrate cysteine in the presence of iron in a hitherto unreported two-phase process. The non-crosslinked form has negligible enzymatic activity; Rattus norvegicus [Siakkou 2011]
- cysteine dioxygenase crystal structures from pH 4-9: Cys binding is minimal at below pH 5 and persulfenate formation is consistently seen at pH values between pH 5.5 and pH 7. At above pH 8, the active-site iron shifts from 4- to 5-coordinate, and Cys is bound, while dioxygen is not; Homo sapiens [Driggers 2013]
- intracellular CDO concentration is regulated at both transcriptional and posttranslational levels, supplementation of growth medium with L-cystine induces a persistent increase in the CDO mRNA transcript level, whereas the concentration of intracellular CDO protein changes over time. Mechanism of cysteine oxygenation from iron(II)-superoxo complex, via cis- and trans-sulfoxide structure formation, to iron(IV)-oxo complex and the final product cysteine sulphinic acid; Trichophyton mentagrophytes [Kasperova 2013]
- intracellular CDO concentration is regulated at both transcriptional and posttranslational levels. Mechanism of cysteine oxygenation from iron(II)-superoxo complex, via cis- and trans-sulfoxide structure formation, to iron(IV)-oxo complex and the final product cysteine sulphinic acid; Mammalia, Bacillus sp. (in: Bacteria), Candida albicans, Streptomyces sp., Trichophyton rubrum, Histoplasma capsulatum [Kasperova 2013]
- modeling the pH-dependence of cysteine dioxygenation; Rattus norvegicus [Davies 2014]
- persulfenate and persulfide binding in the active site of cysteine dioxygenase, overview; Rattus norvegicus [Souness 2013]
- structure and mechanism leading to formation of the cysteine sulfinate product complex of a biomimetic cysteine dioxygenase model, i.e. trispyrazolylborato iron(II) cysteinato complex, overview. The enzyme contains an iron active site with an unusual 3-His ligation to the protein, which contrasts with the structural features of common non-heme iron dioxygenases; Homo sapiens [Sallmann 2015]
- structure modeling of cysteine dioxygenase in complex with L-cysteine dianion; Rattus norvegicus [Pietra 2017]
- structures of iron-containing CDO model complexes, modeling, overview; Rattus norvegicus [Che 2013]
- the BsCDO active site has a non-heme iron coordinated by three conserved residues His75, His77, and His125. Ser137, His139, andTyr141 form the catalytic triad. The bound L-Cys coordinates the iron in a bidentate fashion via its Sgamma and N atoms. Structure comparisons, overview; Bacillus subtilis [Driggers 2015]
- the CDO enzyme active site structure comprises residues Tyr58, Arg60, His86, His88, Cys93, His140, and Tyr157, structure model; Rattus norvegicus [Faponle 2017]
- the catalytic cycle of CDO can be primed by one electron through chemical oxidation to produce CDO with ferric iron in the active site. The C93-Y157 pair of mammalian CDO is catalytically essential. The monoanionic active site contains a 5- or 6-coordinate ferrous iron with solvent molecules serving as the non-protein ligands. In the absence of substrate and/or cofactor, the reduced active site is unreactive toward O2; Mus musculus [Crawford 2011]
- the structure of CDO, which is highly conserved across multiple species, is built on a small alpha-helical domain containing three alpha-helices at the N-terminus, followed by 13 beta-strands. These are subdivided into a main beta-sandwich domain and two beta-hairpins at the C terminus. The entire beta-sandwich is composed of seven anti-parallel beta-strands on the lower side and six anti-parallel beta-strands on the upper side. The active site comprises an iron ion, which is located in the central portion of the cupin beta-sandwhich, and is connected to the bulk solvent through a solvent-filled channel; Rattus norvegicus [Pietra 2017]
- wild-type and mutant active site structures, overview; Rattus norvegicus [Driggers 2016]
- evolution (analysis of examples for two structural genomics groups of CDOs: a Bacillus subtilis Arg-type enzyme that has cysteine dioxygenase activity (BsCDO), and a Ralstonia eutropha Gln-type CDO homologue of uncharacterized activity (ReCDOhom), overview. The BsCDO active site is well conserved with mammalian CDO, and a cysteine complex captured in the active site confirms that the cysteine binding mode is also similar. The Arg position is not compatible with the mode of Cys binding seen in both Rattus norvegicus CDO and Bacillus subtilis CDO. Gln-type CDO homologues are not authentic CDOs but have substrate specificity more similar to 3-mercaptopropionate dioxygenases); Bacillus subtilis [Driggers 2015]
- evolution (structure and catalytic mechanism comparisons of nonheme iron enzymes cysteine dioxygenase with sulfoxide synthase EgtB, EC 1.14.99.50, quantum mechanics/molecular mechanics calculations, overview); Rattus norvegicus [Faponle 2017]
- evolution (the enzyme belongs to the 2-His-1-carboxylate family of non-heme iron containing oxidases and oxygenases); Mus musculus [Crawford 2011]
- malfunction (deletion of cdoA might enable increased synthesis of polythioesters); Cupriavidus necator [Wenning 2015]
- metabolism (active-site cluster models and comparison of CDO and 3-mercaptopropionate dioxygenase MDO, EC 1.13.11.91. The enzymes have different iron(III)-superoxo-bound structures due to differences in ligand coordination. The differences in the second-coordination sphere and the position of a positively charged Arg residue result in changes in substrate positioning, mobility and enzymatic turnover. For both enzymes, the second oxygen atom transfer has the highest barriers with magnitudes of 14.2 and 15.8 kcal/mol, respectively. In CDO with its 3-His ligand system, there are close-lying singlet, triplet and quintet spin-state surfaces along the mechanism, and the reaction will be influenced by the equilibration between these spin states and the ease of spin state change); Homo sapiens [Yeh 2021]
- metabolism (design of biomimetic model complexes where the 3-His coordination of theiron ion is simulated by three pyrazole donors of a trispyrazolyl borate ligand and protected cysteine represent substrate ligands. Replacement of phenyl groups attached at the 3-positions of the pyrazole units in a previous model by mesityl residues has massive consequences, as the latter arrange to a more spacious reaction pocket. The reaction with O2 proceeds much faster and the structural characterization of an iron(II) eta2-O,O-sulfinate product became possible); synthetic construct [Mueller 2020]
- metabolism (in mammals, excess cysteine is generally degraded by oxygenation to 3-sulfino-L-alanine. The majority of cysteine sulphinic acid is then deaminated to sulphinylpyruvate, which decomposes spontaneously byreleasing inorganic sulphite. The latter compound is then further oxidized to sulphate, which is excreted for the most part from the cell. In parallel, a variable proportion of cysteine sulphinic acid is decarboxylated to hypotaurine, then further oxidized to taurine. Although cysteine can be catabolized by some non-oxidative pathways, they are of minor importance. CDO activity is regulated by concentration of cysteine, and in mammals, both have been demonstrated to be important vital factors); Mammalia [Kasperova 2013]
- metabolism (iron(II) complexes [Fe(L)(MeCN)3](SO3CF3)2 (L are two derivatives of tris(2-pyridyl)-based ligands) as models for cysteine dioxygenase. The molecular structure of one of the complexes exhibits octahedral coordination geometry, and the Fe-Npy bond lengths are similar to those in the Cys-bound FeII-CDO. The iron(II) centers of the complexes exhibit relatively high FeIII/II redox potentials E1/2 0.988-1.380 V vs. ferrocene/ferrocenium electrode. The reaction of in situ generated [Fe(L)(MeCN)(SPh)]+ with excess O2 in acetonitrile yields selectively the doubly oxygenated phenylsulfinic acid product. Both oxygen atoms of O2 are incorporated into the product. A FeIII peroxido intermediate with a rhombic S=1=2 FeIII center is involved in the reaction); synthetic construct [Anandababu 2019]
- metabolism (mononuclear Co(II) complexes with the general formula [Co2+(TpR2)(CysOEt)] (R = Ph or Me, TpR2 = hydrotris(pyrazol-1-yl)borate substituted with R-groups at the 3- and 5-positions, and CysOEt is the anion of L-cysteine ethyl ester) mimic the active-site structure of substrate-bound CDO and are analogous to functional iron-based CDO models. The complexes possess five-coordinate structures featuring facially-coordinatingTpR2 and S,N-bidentate CysOEt ligands. The air-stability of the Ph-variant replicates the inactivity of cobalt-substituted CDO. The Me-variant reversibly binds O2 at reduced temperatures to yield an orange chromophore. Both are high-spin (S = 3/2) complexes. The orange chromophore is a S = 1/2 species featuring a low-spin Co(III) center bound to an end-on (eta1) superoxo ligand); synthetic construct [Fischer 2019]
- metabolism (nonheme FE(II) complex [Fe(TpMe2)(2-ATP)] , where 2-ATP is 2-aminothiophenolate, models substrate-bound cysteine dioxygenase. The complex reacts with O2 at -80°C to yield a purple intermediat that features a thiolate-ligated Fe(III) center bound to a superoxide radical, mimicking the putative structure of a key CDO intermediate); synthetic construct [Fischer 2018]
- metabolism (the first target to oxidize during the iron-assisted Cys-Tyr cofactor biogenesis is Cys93); Homo sapiens [Li 2019]
- metabolism the O2 activation mechanism suggests the binding of O2 to the metal ion followed by the attack of the distal oxygen atom on the cysteine sulfur. An alternative mechanism entails the attack of the cysteine sulfur on the proximal oxygen atom of the dioxygen moiety to form a persulfenate intermediate without any redox exchange between the metal ion and the O2 ligand. The O2 activation mechanism with a Ni-substituted active site follows the same pattern as native CDOs albeit with much higher energy barriers for the formation of the intermediates. The immediate cleavage of the persulfenate S-O bond in the alternative mechanism suggests that cysteine persulfenate might not be a true intermediate; Rattus norvegicus [Attia 2018]
- physiological function (ADO catalyzes conversion of N-terminal cysteine to cysteine sulfinic acid and is related to the plant cysteine oxidases that mediate responses to hypoxia by an identical post-translational modification. In human cells ADO regulates the RGS4/5 (regulator of G-protein signalling) N-degron substrates, modulates G-protein coupled Ca2+ signals and MAPK activity, and acts on N-terminal cysteine proteins including the angiogenic cytokine IL-32. Inactivation of ADO leads to constitutive upregulation of endogenous and transfected RGS4 and RGS5 proteins irrespective of oxygen levels); Homo sapiens [Puerta 2019]
- physiological function (CDO is crucial for oxidation of cysteine to cysteine sulfinic acid and therefore for sulfite production and secretion); Bacillus sp. (in: Bacteria), Streptomyces sp. [Kasperova 2013]
- physiological function (CDO is crucial for oxidation of cysteine to cysteine sulfinic acid and therefore for sulfite production and secretion. In dermatophytes, CDO is a virulence factor crucial for keratin degradation, role of cysteine dioxygenase in the degradation of keratinized tissues by dermatophytes, overview); Trichophyton rubrum, Trichophyton mentagrophytes [Kasperova 2013]
- physiological function (CDO is crucial for oxidation of cysteine to cysteine sulfinic acid and therefore for sulfite production and secretion. In dermatophytes, CDO is a virulence factor crucial for keratin degradation, role of cysteine dioxygenase in the degradation of keratinized tissues by dermatophytes, overview. In Candida albicans upregulated expression of CDO is detected in the switch from white to opaque phenotypes [18]. In the latter, a reversible transition has been described between smooth white, dome-shaped yeast colonies (white) to circular or irregular-shaped colonies, composed of a mixture of yeast and fi lamentous cells (opaque)); Candida albicans [Kasperova 2013]
- physiological function (CDO knockout female mice exhibit severe defects in mammary branching morphogenesis and ductal elongation, resulting in poor lactation. CDO contributes to the luminal epithelial cell differentiation, proliferation, and apoptosis mainly through its downstream product cysteine sulfinic acid. Exogenous supplementation of cysteine sulfinic acid rescues the defects in CDO knockout mice and enhances ductal growth in wild-type mice); Mus musculus [Zhao 2019]
- physiological function (CDO-/- mouse sperm demonstrates a severe lack of in vitro fertilization ability. Acrosome exocytosis and tyrosine phosphorylation profiles in response to stimuli are normal. CDO-/- sperm has a slight increase in head abnormalities. Taurine and hypotaurine concentrations in CDO-/- sperm decrease in the epididymal intraluminal fluid and sperm cytosol. No evidence of antioxidant protection against lipid peroxidation is found. CDO-/- sperm exhibits severe defects in volume regulation, swelling in response to the relatively hypo-osmotic conditions found in the female reproductive tract); Mus musculus [Asano 2018]

References:
[Yamaguchi 1987] Yamaguchi, K.; Hosokawa, Y. Cysteine dioxygenase (1987), Methods Enzymol., 143, 395-403.
[Kumar 1983] Kumar, V.; Maresca, B.; Sacco, M.; Goewert, R.; Kobayashi, G.S.; Medoff, G. Purification and characterization of a cysteine dioxygenase from the yeast phase of Histoplasma capsulatum (1983), Biochemistry, 22, 762-768.
[Sakakibara 1976] Sakakibara, S.; Yamaguchi, K.; Hosokawa, Y.; Kohashi, N.; Ueda, I.; Sakamoto, Y. Purification and some properties of rat liver cysteine oxidase (cysteine dioxygenase) (1976), Biochim. Biophys. Acta, 422, 273-279.
[Yamaguchi 1978] Yamaguchi, K.; Hosokawa, Y.; Kohashi, N.; Kori, Y.; Sakakibara, S.; Ueda, I. Rat liver cysteine dioxygenase (cysteine oxidase). Further purification, characterization, and analysis of the activation and inactivation (1978), J. Biochem., 83, 479-491.
[Bagley 1994] Bagley, P.J.; Stipanuk, M.H. The activities of rat hepatic cysteine dioxygenase and cysteinesulfinate decarboxylase are regulated in a reciprocal manner in response to dietary casein level (1994), J. Nutr., 124, 2410-2421.
[Bagley 1995a] Bagley, P.J.; Stipanuk, M.H. Rats fed a low protein diet supplemented with sulfur amino acids have increased cysteine dioxygenase activity and increased taurine production in hepatocytes (1995), J. Nutr., 125, 933-940.
[Bagley 1995b] Bagley, P.J.; Hirschberger, L.L.; Stipanuk, M.H. Evaluation and modification of an assay procedure for cysteine dioxygenase activity: high-performance liquid chromatography method for measurement of cysteine sulfinate and demonstration of physiological relevance of cysteine dioxygenase activity in cysteine catabolism (1995), Anal. Biochem., 227, 40-48.
[Chai 2005] Chai, S.C.; Jerkins, A.A.; Banik, J.J.; Shalev, I.; Pinkham, J.L.; Uden, P.C.; Maroney, M.J. Heterologous expression, purification, and characterization of recombinant rat cysteine dioxygenase (2005), J. Biol. Chem., 280, 9865-9869.
[Dominy 2006] Dominy, J.E.; Simmons, C.R.; Karplus, P.A.; Gehring, A.M.; Stipanuk, M.H. Identification and characterization of bacterial cysteine dioxygenases: a new route of cysteine degradation for eubacteria (2006), J. Bacteriol., 188, 5561-5569.
[Ye 2007] Ye, S.; Wu, X.; Wei, L.; Tang, D.; Sun, P.; Bartlam, M.; Rao, Z. An insight into the mechanism of human cysteine dioxygenase. Key roles of the thioether-bonded tyrosine-cysteine cofactor (2007), J. Biol. Chem., 282, 3391-3402.
[McCoy 2006] McCoy, J.G.; Bailey, L.J.; Bitto, E.; Bingman, C.A.; Aceti, D.J.; Fox, B.G.; Phillips, G.N. Structure and mechanism of mouse cysteine dioxygenase (2006), Proc. Natl. Acad. Sci. USA, 103, 3084-3089.
[Simmons 2006b] Simmons, C.R.; Hirschberger, L.L.; Machi, M.S.; Stipanuk, M.H. Expression, purification, and kinetic characterization of recombinant rat cysteine dioxygenase, a non-heme metalloenzyme necessary for regulation of cellular cysteine levels (2006), Protein Expr. Purif., 47, 74-81.
[Siakkou 2010] Siakkou, E.; Wilbanks, S.M.; Jameson, G.N. Simplified cysteine dioxygenase activity assay allows simultaneous quantitation of both substrate and product (2010), Anal. Biochem., 405, 127-131.
[Kasperova 2011] Kasperova, A.; Kunert, J.; Horynova, M.; Weigl, E.; Sebela, M.; Lenobel, R.; Raska, M. Isolation of recombinant cysteine dioxygenase protein from Trichophyton mentagrophytes (2011), Mycoses, 54, e456-462.
[Crawford 2011] Crawford, J.A.; Li, W.; Pierce, B.S. Single turnover of substrate-bound ferric cysteine dioxygenase with superoxide anion: enzymatic reactivation, product formation, and a transient intermediate (2011), Biochemistry, 50, 10241-10253.
[Blaesi 2013] Blaesi, E.J.; Gardner, J.D.; Fox, B.G.; Brunold, T.C. Spectroscopic and computational characterization of the NO adduct of substrate-bound Fe(II) cysteine dioxygenase: insights into the mechanism of O2 activation (2013), Biochemistry, 52, 6040-6051.
[Souness 2013] Souness, R.J.; Kleffmann, T.; Tchesnokov, E.P.; Wilbanks, S.M.; Jameson, G.B.; Jameson, G.N. Mechanistic implications of persulfenate and persulfide binding in the active site of cysteine dioxygenase (2013), Biochemistry, 52, 7606-7617.
[Siakkou 2011] Siakkou, E.; Rutledge, M.T.; Wilbanks, S.M.; Jameson, G.N.L. Correlating crosslink formation with enzymatic activity in cysteine dioxygenase (2011), Biochim. Biophys. Acta, 1814, 2003-2009.
[Che 2013] Che, X.; Gao, J.; Liu, Y.; Liu, C. Metal vs. chalcogen competition in the catalytic mechanism of cysteine dioxygenase (2013), J. Inorg. Biochem., 122, 1-7.
[Driggers 2013] Driggers, C.M.; Cooley, R.B.; Sankaran, B.; Hirschberger, L.L.; Stipanuk, M.H.; Karplus, P.A. Cysteine dioxygenase structures from pH 4 to 9: consistent Cys-persulfenate formation at intermediate pH and a Cys-bound enzyme at higher pH (2013), J. Mol. Biol., 425, 3121-3136.
[Kasperova 2013] Kasperova, A.; Kunert, J.; Raska, M. The possible role of dermatophyte cysteine dioxygenase in keratin degradation (2013), Med. Mycol., 51, 449-454.
[Arjune 2015] Arjune, S.; Schwarz, G.; Belaidi, A.A. Involvement of the Cys-Tyr cofactor on iron binding in the active site of human cysteine dioxygenase (2015), Amino Acids, 47, 55-63 .
[Wenning 2015] Wenning, L.; Stoeveken, N.; Wuebbeler, J.H.; Steinbuechel, A. Substrate and cofactor range differences of two cysteine dioxygenases from Ralstonia eutropha H16 (2015), Appl. Environ. Microbiol., 82, 910-921 .
[Davies 2014] Davies, C.G.; Fellner, M.; Tchesnokov, E.P.; Wilbanks, S.M.; Jameson, G.N. The Cys-Tyr cross-link of cysteine dioxygenase changes the optimal pH of the reaction without a structural change (2014), Biochemistry, 53, 7961-7968 .
[Pietra 2017] Pietra, F. On the dynamical behavior of the cysteine dioxygenase-L-cysteine complex in the presence of free dioxygen and L-cysteine (2017), Chem. Biodivers., 14, e1700290 .
[Tchesnokov 2016] Tchesnokov, E.P.; Faponle, A.S.; Davies, C.G.; Quesne, M.G.; Turner, R.; Fellner, M.; Souness, R.J.; Wilbanks, S.M.; de Visser, S.P.; Jameson, G.N. An iron-oxygen intermediate formed during the catalytic cycle of cysteine dioxygenase (2016), Chem. Commun. (Camb.), 52, 8814-8817 .
[Sallmann 2015] Sallmann, M.; Kumar, S.; Chernev, P.; Nehrkorn, J.; Schnegg, A.; Kumar, D.; Dau, H.; Limberg, C.; de Visser, S.P. Structure and mechanism leading to formation of the cysteine sulfinate product complex of a biomimetic cysteine dioxygenase model (2015), Chemistry, 21, 7470-7479 .
[Faponle 2017] Faponle, A.S.; Seebeck, F.P.; de Visser, S.P. Sulfoxide synthase versus cysteine dioxygenase reactivity in a nonheme iron enzyme (2017), J. Am. Chem. Soc., 139, 9259-9270 .
[Driggers 2016] Driggers, C.M.; Kean, K.M.; Hirschberger, L.L.; Cooley, R.B.; Stipanuk, M.H.; Karplus, P.A. Structure-based insights into the role of the Cys-Tyr crosslink and inhibitor recognition by mammalian cysteine dioxygenase (2016), J. Mol. Biol., 428, 3999-4012 .
[Driggers 2015] Driggers, C.M.; Hartman, S.J.; Karplus, P.A. Structures of Arg- and Gln-type bacterial cysteine dioxygenase homologs (2015), Protein Sci., 24, 154-161 .
[Pierce 2015] Pierce, B.S.; Subedi, B.P.; Sardar, S.; Crowell, J.K. The ''Gln-Type'' thiol dioxygenase from Azotobacter vinelandii is a 3-mercaptopropionic acid dioxygenase (2015), Biochemistry, 54, 7477-7490 .
[Fellner 2016] Fellner, M.; Aloi, S.; Tchesnokov, E.P.; Wilbanks, S.M.; Jameson, G.N. Substrate and pH-dependent kinetic profile of 3-mercaptopropionate dioxygenase from Pseudomonas aeruginosa (2016), Biochemistry, 55, 1362-1371 .
[Tchesnokov 2015] Tchesnokov, E.P.; Fellner, M.; Siakkou, E.; Kleffmann, T.; Martin, L.W.; Aloi, S.; Lamont, I.L.; Wilbanks, S.M.; Jameson, G.N. The cysteine dioxygenase homologue from Pseudomonas aeruginosa is a 3-mercaptopropionate dioxygenase (2015), J. Biol. Chem., 290, 24424-24437 .
[Li 2019] Li, J.; Koto, T.; Davis, I.; Liu, A. Probing the Cys-Tyr cofactor biogenesis in cysteine dioxygenase by the genetic incorporation of fluorotyrosine (2019), Biochemistry, 58, 2218-2227 .
[Fischer 2018] Fischer, A.A.; Lindeman, S.V.; Fiedler, A.T. A synthetic model of the nonheme iron-superoxo intermediate of cysteine dioxygenase (2018), Chem. Commun. (Camb.), 54, 11344-11347 .
[Anandababu 2019] Anandababu, K.; Ramasubramanian, R.; Wadepohl, H.; Comba, P.; Johnee Britto, N.; Jaccob, M.; Mayilmurugan, R. A structural and functional model for the tris-histidine motif in cysteine dioxygenase (2019), Chemistry, 25, 9540-9547 .
[Mueller 2020] Mueller, L.; Hoof, S.; Keck, M.; Herwig, C.; Limberg, C. Enhancing tris(pyrazolyl)borate-based models of cysteine/cysteamine dioxygenases through steric effects increased reactivities, full product characterization and hints to initial superoxide formation (2020), Chemistry, 26, 11851-11861 .
[Yeh 2021] Yeh, C.G.; Pierides, C.; Jameson, G.N.L.; de Visser, S.P. Structure and functional differences of cysteine and 3-mercaptopropionate dioxygenases A computational study (2021), Chemistry, 27, 13793-13806 .
[Asano 2018] Asano, A.; Roman, H.B.; Hirschberger, L.L.; Ushiyama, A.; Nelson, J.L.; Hinchman, M.M.; Stipanuk, M.H.; Travis, A.J. Cysteine dioxygenase is essential for mouse sperm osmoadaptation and male fertility (2018), FEBS J., 285, 1827-1839 .
[Fischer 2019] Fischer, A.A.; Miller, J.R.; Jodts, R.J.; Ekanayake, D.M.; Lindeman, S.V.; Brunold, T.C.; Fiedler, A.T. Spectroscopic and computational comparisons of thiolate-ligated ferric nonheme complexes to cysteine dioxygenase second-sphere effects on substrate (analogue) positioning (2019), Inorg. Chem., 58, 16487-16499 .
[Attia 2018] Attia, A.; Silaghi-Dumitrescu, R. Nickel-substituted iron-dependent cysteine dioxygenase Implications for the dioxygenation activity of nickel model compounds (2018), Int. J. Quantum Chem., 118, e25564 .
[Zhao 2019] Zhao, J.; Han, Y.; Ma, X.; Zhou, Y.; Yuan, S.; Shen, Q.; Ye, G.; Liu, H.; Fu, P.; Zhang, G.; Qiao, B.; Liu, A. Cysteine dioxygenase regulates the epithelial morphogenesis of mammary gland via cysteine sulfinic acid (2019), iScience, 13, 173-189 .
[Steventon 2018] Steventon, G.B.; Khan, S.; Mitchell, S.C. Comparison of the sulfur-oxygenation of cysteine and S-carboxymethyl-l-cysteine in human hepatic cytosol and the role of cysteine dioxygenase (2018), J. Pharm. Pharmacol., 70, 1069-1077 .
[Puerta 2019] Puerta, M.; Perata, P.; Hopkinson, R.; Flashman, E.; Licausi, F.; Ratcliffe, P. Conserved N-terminal cysteine dioxygenases transduce responses to hypoxia in animals and plants (2019), Science, 364, 65-69 .